Organism: Homo sapiens

Ligands in cell-cell communication lists:
1. 5-HT-DOPA (made or released through DDC): listed by CellChatDB v2; SerotoninDopamin signalling; non-protein signaling
2. 5HT (made or released through TPH1+TPH2+DDC+SLC18A1+SLC18A2): listed by NeuronChatDB; Neurotransmitter
3. DDC (Aromatic-L-amino-acid decarboxylase): listed by OmniPath ligrecextra
4. Dopamine: listed by MetaLinksDB; metabolite activation
5. Serotonin: listed by MEBOCOST; metabolite receptor
6. SerotoninDopamin (made or released through DDC): listed by CellPhoneDB v5; Signaling by Serotonin/Dopamine; ligand-receptor

Receptor: HTR3C
Protein name: 5-hydroxytryptamine receptor 3C